Organism: Bartonella quintana (strain Toulouse) (Rochalimaea quintana)

Member: Bifunctional protein GlmU, gene glmU (BQ07650), UniProt Q6FZH5, EC 2.7.7.23, 2.3.1.157
  alpha-D-glucosamine 1-phosphate + acetyl-CoA = N-acetyl-alpha-D-glucosamine 1-phosphate + CoA + H(+) [RHEA:13725]
  N-acetyl-alpha-D-glucosamine 1-phosphate + UTP + H(+) = UDP-N-acetyl-alpha-D-glucosamine + diphosphate [RHEA:13509]
  Cofactors: Mg(2+)
  Location: Cytoplasm
  Function: Catalyzes the last two sequential reactions in the de novo biosynthetic pathway for UDP-N-acetylglucosamine (UDP-GlcNAc). The C-terminal domain catalyzes the transfer of acetyl group from acetyl coenzyme A to glucosamine-1-phosphate (GlcN-1-P) to produce N-acetylglucosamine-1-phosphate (GlcNAc-1-P), which is converted into UDP-GlcNAc by the transfer of uridine 5-monophosphate (from uridine 5-triphosphate), a reaction catalyzed by the N-terminal domain.
  Evidence for the pathway: by sequence model
Member: UDP-3-O-acylglucosamine N-acyltransferase, gene lpxD (BQ06940), UniProt Q6G1J4, EC 2.3.1.191
  a UDP-3-O-[(3R)-3-hydroxyacyl]-alpha-D-glucosamine + a (3R)-hydroxyacyl-[ACP] = a UDP-2-N,3-O-bis[(3R)-3-hydroxyacyl]-alpha-D-glucosamine + holo-[ACP] + H(+) [RHEA:53836]
  Function: Catalyzes the N-acylation of UDP-3-O-acylglucosamine using 3-hydroxyacyl-ACP as the acyl donor. Is involved in the biosynthesis of lipid A, a phosphorylated glycolipid that anchors the lipopolysaccharide to the outer membrane of the cell.
  Evidence for the pathway: by sequence model

Pathway: LPS lipid A biosynthesis (bacterial outer membrane biogenesis) in Bartonella quintana (strain Toulouse) (Rochalimaea quintana).
